Text mining of the figure suggests these Homo sapiens genes: EGFR, FGFR1, RET, CBL, PTPN11, RAC1, ERBB2, FGFR2, ROS1, ERRFI1, ERBB3, FGFR3, ALK, KRAS, MAPK1, ERBB4, FGFR4, FLT3, SOS1, HRAS, ARAF, MAP2K1, KIT, NTRK1, NF1, BRAF, PDGFRA, IGF1R, NTRK2, RASA1, RIT1

Caption: The frequency of mutations in the MAPK/ERK signaling pathway in HCC.
Paper: MAPK/ERK Signaling Pathway in Hepatocellular Carcinoma. Hyuk Moon, et al. Cancers (Basel). 2021 Jun;13(12):3026. PMC8234271, F2
Pathway figure: MAPK/ERK Signaling Pathway in Hepatocellular Carcinoma
